UMP biosynthesis via de novo pathway in Streptococcus pyogenes serotype M49 (strain NZ131)

Class: Pyrimidine metabolism

Sub-pathway: (S)-dihydroorotate from bicarbonate
Step 1 of 3: Carbamoyl phosphate synthase large chain, gene carB (Spy49_0654), UniProt B5XKW2, EC 6.3.4.16, 6.3.5.5
  hydrogencarbonate + L-glutamine + 2 ATP + H2O = carbamoyl phosphate + L-glutamate + 2 ADP + phosphate + 2 H(+) [RHEA:18633]
  hydrogencarbonate + NH4(+) + 2 ATP = carbamoyl phosphate + 2 ADP + phosphate + 2 H(+) [RHEA:18029]
  Cofactors: Mg(2+), Mn(2+)
  Function: Large subunit of the glutamine-dependent carbamoyl phosphate synthetase (CPSase). CPSase catalyzes the formation of carbamoyl phosphate from the ammonia moiety of glutamine, carbonate, and phosphate donated by ATP, constituting the first step of 2 biosynthetic pathways, one leading to arginine and/or urea and the other to pyrimidine nucleotides. The large subunit (synthetase) binds the substrates ammonia (free or transferred from glutamine from the small subunit), hydrogencarbonate and ATP and carries out an ATP-coupled ligase reaction, activating hydrogencarbonate by forming carboxy phosphate which reacts with ammonia to form carbamoyl phosphate.
  Evidence for the pathway: by sequence model
Step 2 of 3: Aspartate carbamoyltransferase catalytic subunit, gene pyrB (Spy49_0652), UniProt B5XKW0, EC 2.1.3.2
  carbamoyl phosphate + L-aspartate = N-carbamoyl-L-aspartate + phosphate + H(+) [RHEA:20013]
  Evidence for the pathway: by sequence model

Sub-pathway: UMP from orotate
Step 2 of 2: Orotidine 5'-phosphate decarboxylase, gene pyrF (Spy49_0712), UniProt B5XL15, EC 4.1.1.23
  orotidine 5'-phosphate + H(+) = UMP + CO2 [RHEA:11596]
  Evidence for the pathway: by sequence model
